EHLTING_BDM_24H_DN
Arabidopsis thaliana, PlantGSEA

DBM-downregulated by 24hr responsive signal tranduction components (protein kinases, transcription factors, and 26S proteasome components (TableS2b PubmedID:18400103)

Background Plants are exposed to attack from a large variety of herbivores. Feeding insects can induce substantial changes of the host plant transcriptome. Arabidopsis thaliana has been established as a relevant system for the discovery of genes associated with response to herbivory, including genes for specialized (i.e. secondary) metabolism as well as genes involved in plant-insect defence signalling.Results Using a 70-mer oligonulceotide microarray covering 26,090 gene-specific elements, we monitored changes of the Arabidopsis leaf transcriptome in response to feeding by diamond back moth (DBM; Plutella xylostella) larvae. Analysis of samples from a time course of one hour to 24 hours following onset of DBM feeding revealed almost three thousand (2,881) array elements (including 2,671 genes with AGI annotations) that were differentially expressed (>2-fold; p[t-test] < 0.05) of which 1,686 also changed more than twofold in expression between at least two time points of the time course with p(ANOVA) < 0.05. While the majority of these transcripts were up-regulated within 8 h upon onset of insect feeding relative to untreated controls, cluster analysis identified several distinct temporal patterns of transcriptome changes. Many of the DBM-induced genes fall into ontology groups annotated as stress response, secondary metabolism and signalling. Among DBM-induced genes associated with plant signal molecules or phytohormones, genes associated with octadecanoid signalling were clearly overrepresented. We identified a substantial number of differentially expressed genes associated with signal transduction in response to DBM feeding, and we compared there expression profiles with those of previously reported transcriptome responses induced by other insect herbivores, specifically Pieris rapae, Frankliniella occidentalis, Bemisia tabaci,Myzus persicae, and Brevicoryne brassicae. Conclusion Arabidopsis responds to feeding DBM larvae with a drastic reprogramming of the transcriptome, which has considerable overlap with the response induced by other insect herbivores. Based on a meta-analysis of microarray Data we identified groups of transcription factors that are either affected by NA forms of biotic or abiotic stress including DBM feeding or, alternatively, were responsive to DBM herbivory but not to most other forms of stress

Authors: Liming Lai and Xijin Ge
Collection: Literature

Genes (140):
AGL65 AGL87 AGL97 ALE2 ANL2 ARF10 ARI9 AT1G14200 AT1G14260 AT1G23390 AT1G53550 AT1G54820 AT1G56720 AT1G64380 AT1G66320 AT1G66490 AT1G77200 AT1G77770 AT2G02780 AT2G14835 AT2G21380 AT2G33200 AT2G34000 AT2G43140 AT2G43260
AT2G44030 AT3G01490 AT3G07070 AT3G18773 AT3G19390 AT3G26920 AT3G28040 AT3G28620 AT3G49030 AT3G49040 AT3G49480 AT3G57800 AT3G61950 AT4G01460 AT4G01930 AT4G02760 AT4G12150 AT4G13620 AT4G15975 AT4G25400 AT4G26580 AT4G29450 AT4G36590 AT4G39050 AT5G06490
AT5G08139 AT5G22920 AT5G24240 AT5G38670 AT5G38890 AT5G42910 AT5G48990 AT5G53540 AT5G59260 AT5G61350 AT5G61590 AT5G62510 BAM1 BBX14 BBX17 BEE2 BHLH101 BZIP34 BZIP61 cdc2cAt CDKD1;3 CES101 CIPK20 COL3 CRK32
CRN DOT3 EIL3 EMS1 EOL1 EPR1 ERF4 ERF5 ESE3 FBS2 FLS2 FMA GAI GATA19 GATA2 GBF2 GRH1 HAT1 HAT14 HAT3 HB-2 HB17 HBI1 HDG2 HEC2
HFR1 HOL1 ICE1 IDD4 LECRKA4.3 LOV1 LYK3 MAX2 MPK12 MYB115 MYB16 MYB29 MYB60 MYC4 NAC046 NAC062 NAC066 NEK6 OBP1 ORA47 PDF2 PERK14 PERK6 PHYA PID2
PRK4 RKL1 RLK RPN1A SEP2 SEP3 SPL3 SRF3 SRF4 STY1 TT16 UBC10 WAK5 XBAT35 ZCF61
